A human disease entry

## Genes
  NF2 (NF2, moesin-ezrin-radixin like (MERLIN) tumor suppressor)
  SMARCB1 (SWI/SNF related BAF chromatin remodeling complex subunit B1)
  SMARCE1 (SWI/SNF related BAF chromatin remodeling complex subunit E1)
  SUFU (SUFU negative regulator of hedgehog signaling)
  PTEN (phosphatase and tensin homolog)
  CDKN2A (cyclin dependent kinase inhibitor 2A)
  CDKN2B (cyclin dependent kinase inhibitor 2B)
  TRAF7 (TNF receptor associated factor 7)
  AKT1 (AKT serine/threonine kinase 1)
  KLF4 (KLF transcription factor 4)
  SMO (smoothened, frizzled class receptor)
  MN1 (MN1 proto-oncogene, transcriptional regulator)
  PDGFB (platelet derived growth factor subunit B)

Name of this disease: Meningioma
KEGG disease H01556
Category: Cancer

Meningiomas are the second-most common central nervous system tumor in adults. These tumors arise from arachnoid cells of the meninges, the covering layer of the brain. The majority of meningiomas tend to be benign, localized, and non-invasive. However, some meningiomas tend to be more aggressive with tendencies toward invasion of the surrounding brain, high propensity for recurrence, and in rare cases extracranial metastasis. Hereditary factors and ionizing radiation play an important role in the initiation of at least some meningiomas. Inactivation of the NF2 tumor suppressor gene is likely responsible for the initiation of more than half of all meningiomas and may cause a mesenchymal-like cytomorphology. Recently, novel mutations have been discovered in non-NF2 meningiomas. The recent identification of somatic mutations in components of the SHH-GLI1 and AKT1-MTOR signaling pathways indicates the potential for cross talk of these pathways in the development of meningiomas.

## Classification
  Human diseases in ICD-11 classification > 02 Neoplasms > Neoplasms of central nervous system or related structures > 2A01  Primary neoplasms of meninges

## Cross-references
  ICD-11: 2A01.0
  MeSH: D008579
  OMIM: 607174

## References
  Simon M et al. Molecular genetics of meningiomas: from basic research to potential clinical applications. Neurosurgery 60:787-98; discussion 787-98 (2007) doi:10.1227/01.NEU.0000255421.78431.AE
  Choy W et al. The molecular genetics and tumor pathogenesis of meningiomas and the future directions of meningioma treatments. Neurosurg Focus 30:E6 (2011) PMID:21529177 [gene, drug]
  Smith MJ. Germline and somatic mutations in meningiomas. Cancer Genet 208:107-14 (2015) PMID:25857641 [NF2 - CDKN2B]
  Shibuya M. Pathology and molecular genetics of meningioma: recent advances. Neurol Med Chir (Tokyo) 55:14-27 (2015) PMID:25744347 [NF2, TRAF7, AKT1, KIF4, SMO]
  Lekanne Deprez RH et al. Cloning and characterization of MN1, a gene from chromosome 22q11, which is disrupted by a balanced translocation in a meningioma. Oncogene 10:1521-8 (1995) PMID:7731706 [MN1]
  Smidt M et al. Deletion of Alu sequences in the fifth c-sis intron in individuals with meningiomas. J Clin Invest 86:1151-7 (1990) PMID:2212004 [PDGFB]
